Ccdc188 mouse PMID:35653384
GO-CAM causal activity model. Organism: Mus musculus.

Activities:
1. activity of Ccdc28b [PMID 35653384]
   is causally upstream of or within social behavior [PMID 35653384]
2. activity of Ccdc28b [PMID 35653384]
   is causally upstream of or within behavior [PMID 35653384]
3. activity of Ccdc28b [PMID 35653384]
   is causally upstream of or within cilium assembly [PMID 35653384]

Gene products: Ccdc28b